Caption: Schematic illustration for the different targets or pathways involved in the antidepressant-like effect of T. avellanedae taking into account present results and previous literature findings. As described previously by Freitas et al.,T. avellanedae can exert an antidepressant-like effect through the increase monoamines availability. The present study provides evidence that the antidepressant-like effect of T. avellanedae is dependent, at least in part, on the inhibition of NMDA receptor (NMDAR) activation; inhibition of NO synthesis, and reduction of cGMP levels. 5-HT, serotonin; 5-HTt, serotonin transporter; Ca2+, calcium; cGMP, cyclic guanosine 3′5′-monophosphate; DA, dopamine; DAt, dopamine transporter; GMP, guanosine 3′5′-monophosphate; GTP, guanosine-triphosphate; L-DOPA, L-3,4-dihydroxyphenylalanine; NE, noradrenaline; NEt, noradrenaline transporter; NMDAR, N-methyl-D-aspartate receptor; NO, nitric oxide; NOS, nitric oxide synthase; PDE5, phosphodiesterase 5; sGC, soluble guanylate cyclase; Trp, tryptofan; Tyr, tyrosine. Color images available online at www.liebertpub.com/jmf
Paper: NMDA Receptors and the L-Arginine–Nitric Oxide–Cyclic Guanosine Monophosphate Pathway Are Implicated in the Antidepressant-Like Action of the Ethanolic Extract from Tabebuia avellanedae in Mice. Andiara E. Freitas, et al. J Med Food. 2013 Nov;16(11):1030-1038. PMC3833306, F4
Pathway figure: Schematic illustration for the different targets or pathways involved in the antidepressant-like effect of T
